Source: MetaCyc pathway diagram

Processes:
1. 2 hexadeca-4,7,10,13-tetraene-1-oyl-CoA + H2O => H+ + (6Z,9Z,12Z,15Z)-3-oxo-2-[(2Z,5Z,8Z,11Z)-tetradeca-2,5,8,11-tetraen-1-yl]octadeca-6,9,12,15-tetraenoate + 2 coenzyme A
   catalysed by: OleA
2. H+ + NADPH + (6Z,9Z,12Z,15Z)-3-oxo-2-[(2Z,5Z,8Z,11Z)-tetradeca-2,5,8,11-tetraen-1-yl]octadeca-6,9,12,15-tetraenoate => NADP+ + (6Z,9Z,12Z,15Z)-3-hydroxy-2-[(2Z,5Z,8Z,11Z)-tetradeca-2,5,8,11-tetraen-1-yl]octadeca-6,9,12,15-tetraenoate
   catalysed by: OleD
3. ATP + (6Z,9Z,12Z,15Z)-3-hydroxy-2-[(2Z,5Z,8Z,11Z)-tetradeca-2,5,8,11-tetraen-1-yl]octadeca-6,9,12,15-tetraenoate => 3-[(3Z,6Z,9Z,12Z)-pentadeca-3,6,9,12-tetraen-1-yl]-4-[(2Z,5Z,8Z,11Z)-tetradeca-2,5,8,11-tetraen-1-yl]oxetan-2-one + AMP + diphosphate
   catalysed by: OleC
4. 3-[(3Z,6Z,9Z,12Z)-pentadeca-3,6,9,12-tetraen-1-yl]-4-[(2Z,5Z,8Z,11Z)-tetradeca-2,5,8,11-tetraen-1-yl]oxetan-2-one => hentriaconta-3,6,9,12,15,19,22,25,28-nonaene + CO2
   catalysed by: OleB

Pathway name: hentriaconta-3,6,9,12,15,19,22,25,28-nonaene biosynthesis

Identifier: PWY-7027
